Post-transcriptional manipulation of the host cell metabolism by the RNA virus rhinovirus
Hijacking the Supplies: Metabolism as a Novel Facet of Virus-Host Interaction. Katharina A. Mayer, et al. Front Immunol. 2019;10:1533. PMC6617997, Figure 2

Post-transcriptional manipulation of the host cell metabolism by the RNA virus rhinovirus. Rhinovirus (RV) orchestrates an anabolic reprogramming of the host cell metabolism: RV induces PI3K-dependent trafficking of GLUT1-containing vesicles to the cell membrane, ultimately leading to increased glucose uptake. Subsequently, RV increases both glycolysis and glycogenolysis, providing TCA intermediates needed for anabolic lipogenesis. Additionally, RV infection activates the pentose phosphate pathway, resulting in elevated nucleotide levels that support viral replication. GLUT, glucose transporter; PI3K, phosphatidylinositol 3-kinase; RV, rhinovirus; TCA, tricarboxylic acid cycle.

Possible Homo sapiens genes, matched automatically to the figure's text: PIK3R5, PIK3CA, SLC2A1, PIK3CB, PIK3R6, PIK3R4, PIK3CD, PIK3R3, PIK3CG
